A mathematical model (Homo sapiens)

Compartments: compartment (size 1)

Species
- E: initial 0.00015; UniProt P12259 F5; UniProt P00742 F10
- E_P_1: initial 0; UniProt P00742 F10; UniProt P12259 F5; InterPro IPR003966
- P: initial 1; InterPro IPR003966
- M: initial 0; CHEBI:9574
- M1: initial 0; CHEBI:9574
- E_M1: initial 0; CHEBI:9574; UniProt P00742 F10; UniProt P12259 F5
- E_M: initial 0; CHEBI:9574; UniProt P00742 F10; UniProt P12259 F5
- T: initial 0; CHEBI:9574
- E_P_2: initial 0; UniProt P00742 F10; UniProt P12259 F5
- P2: initial 0; CHEBI:9574
- P21: initial 0; CHEBI:9574
- E_P21: initial 0; CHEBI:9574; UniProt P00742 F10; UniProt P12259 F5
- E_P2: initial 0; CHEBI:9574; UniProt P00742 F10; UniProt P12259 F5
- E_P1: initial 0; UniProt P00742 F10; UniProt P12259 F5; InterPro IPR003966

Reactions
1. r1: E + P <=> E_P_1
   rate = compartment * (k1 * E * P - j1 * E_P_1)
2. r2: E_P_1 => E + M
   rate = compartment * k2 * E_P_1
3. r3: M => M1
   rate = compartment * k9 * M
4. r4: E + M1 <=> E_M1
   rate = compartment * (k3 * E * M1 - j3 * E_M1)
5. r5: E + M <=> E_M
   rate = compartment * (k3a * E * M - j3a * E_M)
6. r6: E_M1 => E + T
   rate = compartment * k4 * E_M1
7. r7: E_M => E + T
   rate = compartment * k4a * E_M
8. r8: E + P <=> E_P_2
   rate = compartment * (k5 * E * P - j5 * E_P_2)
9. r9: E_P_2 => E + P2
   rate = compartment * k6 * E_P_2
10. r10: P2 => P21
   rate = compartment * k10 * P2
11. r11: E + P21 <=> E_P21
   rate = compartment * (k7 * E * P21 - j7 * E_P21)
12. r12: E + P2 <=> E_P2
   rate = compartment * (k7a * E * P2 - j7a * E_P2)
13. r13: E_P21 => E + T
   rate = compartment * k8 * E_P21
14. r14: E_P2 => E + T
   rate = compartment * k8a * E_P2
15. r15: E_P_1 => T
   rate = compartment * kC1 * E_P_1
16. r16: E_P_2 => T
   rate = compartment * kC2 * E_P_2

Parameters
k1 = 91.8; k2 = 82.4; k9 = 3.12e-08; k3 = 38.1; k3a = 151.5; k4 = 38.1; k4a = 209.9; k5 = 5.16; k6 = 32.3; k10 = 7.23e-10; k7 = 6.76e-08; k7a = 4.7
k8 = 0.00599; k8a = 42.6; kC1 = 2.39e-06; kC2 = 0.031; j1 = 33.4; j3 = 1.58e-06; j3a = 0.185; j5 = 21.8; j7 = 4.46e-09; j7a = 2.66e-05

This is Lee2010_ThrombinActivation_OneForm (BioModels BIOMD0000000364).

Organism: Homo sapiens
Publication: PMID 20435402
Annotated as: GO:0007596